Organism: Pseudomonas aeruginosa PAO1
General function: Involved in iron ion binding
Specific function: May be involved in the formation or repair of [Fe-S] clusters present in iron-sulfur proteins (Potential)

Reactions:
FADH2 + 2 Hydrogen ion + IscU with two bound [2Fe-2S] clusters => FAD + IscU with bound [4Fe-4S] cluster
4 Hydrogen ion + IscU with bound [2Fe-2S] cluster => [2Fe-2S] iron-sulfur cluster + IscU scaffold protein
4 Hydrogen ion + IscU with bound [4Fe-4S] cluster => [4Fe-4S] iron-sulfur cluster + IscU scaffold protein
[2Fe-1S] desulfurated iron-sulfur cluster + IscS with bound sulfur + IscU scaffold protein => 4 Hydrogen ion + IscS sulfur acceptor protein + IscU with bound [2Fe-2S] cluster
FADH2 + 2 Iron + 2 IscS with bound sulfur + IscU scaffold protein => FAD + 6 Hydrogen ion + 2 IscS sulfur acceptor protein + IscU with bound [2Fe-2S] cluster
FADH2 + 2 Iron + 2 IscS with bound sulfur + IscU with bound [2Fe-2S] cluster => FAD + 6 Hydrogen ion + 2 IscS sulfur acceptor protein + IscU with two bound [2Fe-2S] clusters

Metabolites:
FAD; FADH2; Hydrogen ion; Iron

Gene Ontology:
Function: binding; cation binding; ion binding; iron ion binding; iron-sulfur cluster binding; metal cluster binding; metal ion binding; protein binding; transition metal ion binding
Process: biosynthetic process; cellular biosynthetic process; cofactor biosynthetic process; iron-sulfur cluster assembly; metabolic process; metallo-sulfur cluster assembly

Protein: NifU-like protein (nifU, PA3813)